# fibrinogen C domain-containing protein 1
KEGG ortholog K27816
Symbol: FIBCD1

## Functional classification
KEGG Orthology (KO) > Brite Hierarchies > Protein families: genetic information processing > Membrane trafficking
Membrane trafficking > Endocytosis > Others > Others

## Genes in model organisms
Homo sapiens (human): FIBCD1
Mus musculus (house mouse): Fibcd1
Rattus norvegicus (rat): Fibcd1
Danio rerio (zebrafish): fibcd1a, fibcd1b

## Cross-references
GO: 0008061

## References
Schlosser A et al. Characterization of FIBCD1 as an acetyl group-binding receptor that binds chitin. J Immunol 183:3800-9 (2009) PMID:19710473
